Relations of Homo sapiens COX16 in Comparative Toxicogenomics Database, through Pathway Commons
Gene-to-gene relations here were derived automatically, often by joining two papers through a shared chemical. They need not mean that one gene acts on the other.

COX16 has its expression controlled by INS [PMID 28628672].
COX16 has its state changed by AQP7 [PMID 11972053, 32406909]; AQP9 [PMID 11972053, 19341753, 32406909]; AS3MT [PMID 28537708, 32406909]; CTSL [PMID 23968587, 32406909]; GSTO1 [PMID 16930657, 32406909]; PNP [PMID 12928150, 19248796, 32406909]; SLCO1B1 [PMID 16479312, 32406909].
COX16 is affected by 3-isobutyl-1-methyl-7H-xanthine [PMID 28628672]; arsenite(3-) [PMID 32406909]; benzo[a]pyrene [PMID 27901495]; bisphenol A [PMID 29275510, 34585602]; bisphenol F [PMID 28628672]; chloropicrin [PMID 26352163]; copper(II) chloride [PMID 17211630]; copper(II) sulfate [PMID 19549813]; cyclosporin A [PMID 20106945, 25562108]; dexamethasone [PMID 28628672]; dicrotophos [PMID 28302478]; disodium selenite [PMID 18175754]; indometacin [PMID 28628672]; isobutanol [PMID 29432896]; lipopolysaccharide [PMID 31059760]; methylmercury chloride [PMID 34089799]; paracetamol [PMID 31059760]; potassium dichromate [PMID 23718831]; sodium arsenite [PMID 28595984, 29361514, 34032870]; tunicamycin [PMID 22378314, 29453283]; valproic acid [PMID 23179753, 25979313]; vorinostat [PMID 27188386].
COX16 is in a complex with G3BP1.